RHEA:37823: (R)-dichlorprop dioxygenase (2-oxoglutarate)

Enzyme classification: EC 1.14.11.44, (R)-dichlorprop dioxygenase (2-oxoglutarate)
Equation: (R)-(2,4-dichlorophenoxy)propanoate + 2-oxoglutarate + O2 = 2,4-dichlorophenol + pyruvate + succinate + CO2
Left side:
- (R)-(2,4-dichlorophenoxy)propanoate [(R)-dichlorprop(1−)]: CHEBI:75288; formula C9H7Cl2O3, charge -1; SMILES C[C@@H](Oc1ccc(Cl)cc1Cl)C(=O)[O-]
- 2-oxoglutarate [2-oxoglutarate(2−)]: CHEBI:16810; formula C5H4O5, charge -2; SMILES O=C([O-])CCC(=O)C(=O)[O-]
- O2 [dioxygen]: CHEBI:15379; formula O2, charge 0; SMILES O=O
Right side:
- 2,4-dichlorophenol: CHEBI:16738; formula C6H4Cl2O, charge 0; SMILES Oc1ccc(Cl)cc1Cl
- pyruvate: CHEBI:15361; formula C3H3O3, charge -1; SMILES CC(=O)C(=O)[O-]
- succinate [succinate(2−)]: CHEBI:30031; formula C4H4O4, charge -2; SMILES O=C([O-])CCC(=O)[O-]
- CO2 [carbon dioxide]: CHEBI:16526; formula CO2, charge 0; SMILES O=C=O
Reaction SMILES (left to right): C[C@@H](OC1=C(Cl)C=C(Cl)C=C1)C(=O)[O-].O=C([O-])CCC(=O)C(=O)[O-].O=O>>OC1=CC=C(Cl)C=C1Cl.CC(=O)C(=O)[O-].O=C([O-])CCC(=O)[O-].O=C=O
Status: approved, chemically balanced.
Cross-references: MetaCyc RXN-14823; KEGG R10542

Enzymes curated in Swiss-Prot (2 proteins, 2 organisms):
- Delftia acidovorans (Pseudomonas acidovorans) (Comamonas acidovorans): rdpA, (R)-phenoxypropionate/alpha-ketoglutarate-dioxygenase (P83310; experimental)
- Sphingobium herbicidovorans (strain ATCC 700291 / DSM 11019 / CCUG 56400 / KCTC 2939 / LMG 18315 / NBRC 16415 / MH) (Sphingomonas herbicidovorans): rdpA, (R)-phenoxypropionate/alpha-ketoglutarate-dioxygenase (Q8KSC8; experimental; PMID:16731970, PMID:16820480)

Literature: PMID:16731970, PMID:16820480, PMID:12501996
